MNXR172755: prostaglandin-I synthase

Reaction: Unknown + (E)-10-Oxo-8-decenoic acid = 10-Hydroperoxyoctadeca-8,12-dienoic acid
Not balanced or not checked.
EC numbers: 5.3.99.4 (prostaglandin-I synthase)

The same reaction in each source database:
- SABIO-RK 14953: 10-Hydroperoxyoctadeca-8,12-dienoic acid = Unknown + 10-Oxodec-8-enoic acid
